Curated chemical-gene interactions, Comparative Toxicogenomics Database
Organism: organism not stated

Interactions in context:
- the compound binds to and results in increased activity of HTR1B protein (PMID 9822762)

Compound: 5-methoxy 3-(1,2,3,6-tetrahydro-4-pyridinyl)1H indole (MeSH C025145)
